# Prasugrel Drug Metabolism Action Pathway (PW145678)

Organism: Homo sapiens
Category: Drug Action

## Compounds and other labels in the diagram
Prasugrel